A KEGG ortholog group

[Reactions catalysed]
  4-O-beta-D-Mannopyranosyl-D-glucopyranose + Orthophosphate <=> D-Glucose + D-Mannose 1-phosphate (R09943)

[Functional classification]
  KEGG Orthology (KO) > Not Included in Pathway or Brite > Unclassified: metabolism > Enzymes with EC numbers
  Enzymes > 2. Transferases > 2.4  Glycosyltransferases > 2.4.1  Hexosyltransferases > 2.4.1.281  this ortholog

The ortholog described above: 4-O-beta-D-mannosyl-D-glucose phosphorylase
KEGG ortholog K16212
Symbol: mgp
EC: 2.4.1.281

[References]
  Senoura T et al. New microbial mannan catabolic pathway that involves a novel mannosylglucose phosphorylase. Biochem Biophys Res Commun 408:701-6 (2011) doi:10.1016/j.bbrc.2011.04.095
